GCSH (Homo sapiens): relations recorded in Comparative Toxicogenomics Database
This database curates links between chemicals and genes. Its gene-to-gene pairs are inferred by rule, often only because both genes are linked to the same chemical, so the cited papers may not show a direct effect.

GCSH has its expression controlled by TP53 [PMID 15016801].
GCSH is affected by 5-fluorouracil; Bisphenol B [PMID 34186270]; CGP 52608 [PMID 28238834]; N(alpha)-methyl-L-tryptophan [PMID 31054353]; all-trans-retinoic acid [PMID 33167477]; aristolochic acid A [PMID 33212167]; cobalt dichloride [PMID 19376846]; copper(II) sulfate [PMID 19549813]; dicrotophos [PMID 28302478]; ethyl methanesulfonate [PMID 23649840]; formaldehyde [PMID 23649840]; isotretinoin [PMID 20436886]; ivermectin [PMID 32959892]; leflunomide [PMID 28988120]; methyl methanesulfonate [PMID 23649840]; nickel sulfate [PMID 22714537]; paracetamol [PMID 22230336]; perfluorooctanoic acid [PMID 26879310]; phenobarbital [PMID 19159669]; piroxicam [PMID 21858171]; sodium arsenite [PMID 22714537]; sunitinib [PMID 31533062]; urethane [PMID 28818685].
GCSH is in a complex with RORA.